Inhibition of rapid delayed rectifying potassium current leads to Prolongation of Action Potential Duration
Key event relationship 2851, AOP-Wiki
Upstream event: Inhibition of rapid delayed rectifying potassium current
Downstream event: Prolongation of Action Potential Duration

Part of:
- hERG channel blockade leading to sudden cardiac death (AOP 433)